Biosynthesis of paenilan in Paenibacillus polymyxa E681

Organism: Paenibacillus polymyxa E681 (NCBI taxon 349520)
Biosynthetic class: ribosomal, RiPP
Locus: CP000154.2, positions 1552554-1565755
Annotation: completeness unknown, quality questionable.

Compounds
- paenilan: bioactivity: antibacterial

Genes, in cluster order
- pnlR2 (PPE_01446, ADM69285.1): transcriptional response regulator. predicted role: regulatory
- pnlK (PPE_01448, ADM69286.1): sensor histidine kinase. predicted role: regulatory
- pnlF (PPE_01449, ADM69287.1): ABC transporter ATP-binding protein. predicted role: transport
- pnlG (PPE_01450, ADM69288.1): ABC transporter permease
- pnlE (PPE_01451, ADM69289.1): ABC transporter permease
- pnlC2 (PPE_01452, ADM69290.1): cyclase. predicted role: biosynthetic; domains LANC_like
- pnlA (PPE_04953, ADM69291.1): lantibiotic paenilan precursor peptide. predicted role: biosynthetic, additional; domains TIGR03731
- pnlC1 (PPE_01453, ADM69292.1): cyclase. predicted role: biosynthetic; domains LANC_like
- pnlR1 (PPE_01454, ADM69293.1): transcriptional response regulator
- pnlB (PPE_01455, ADM69294.1): dehydratase. predicted role: biosynthetic; domains Lant_dehydr_N, Lanthipeptide_LanB_RRE, Lant_dehydr_C
- pnlT (PPE_01456, ADM69295.1): paenilan transporter. predicted role: transport

References: PMID 28869797, doi:10.1111/jam.13580